(1R)-Glutathionyl-(2R)-hydroxy-1,2-dihydronaphthalene (cpd10490) in ModelSEED biochemistry

formula C20H24N3O7S, charge -1, mass 450.0; SMILES [NH3+][C@@H](CCC(=O)N[C@@H](CS[C@@H]1c2ccccc2C=C[C@H]1O)C(=O)NCC(=O)[O-])C(=O)[O-]; InChIKey UWBZAZWPTVBBEL-OIPACUDHSA-M

KEGG C14793

Formed in:
- GSH + (1S,2R)-Naphthalene epoxide <=> (1R)-Glutathionyl-(2R)-hydroxy-1,2-dihydronaphthalene (rxn04810, EC 2.5.1.18)
- (1R)-N-Acetyl-L-cysteinyl-(2R)-hydroxy-1,2-dihydronaphthalene => (1R)-Glutathionyl-(2R)-hydroxy-1,2-dihydronaphthalene (rxn04813)
- (1R,2R)-3-[(1,2-Dihydro-2-hydroxy-1-naphthalenyl)thio]-2- oxopropanoic acid => (1R)-Glutathionyl-(2R)-hydroxy-1,2-dihydronaphthalene (rxn04814)